Organism: Danio rerio
EC: 2.7.7.43
Specific function: Catalyzes the activation of 2-keto-3-deoxy-D-glycero-D-galacto-nononic acid (KDN) to cytidine 5'-monophosphate 2-keto-3-deoxy-D-glycero-D-galacto-nononic acid (CMP-KDN), a substrate required for the addition of sialic acid. Also has weak activity towards N-acetylneuraminic acid (NeuNAc) and N-glycolylneuraminic acid (Neu5Gc).
Domains: CTP_transf_3 (PF02348)

Pathways
Amino sugar and nucleotide sugar metabolism (map00520); N-acetylneuraminate metabolism

Gene Ontology
Biological process: N-acetylneuraminate metabolic process
Cellular component: cytoplasm
Molecular function: N-acylneuraminate cytidylyltransferase activity

References
PMID 23594743, PMID 22351762

Protein: N-acylneuraminate cytidylyltransferase B (gene CMASB, UniProt H9BFW7, HMDBP14264); also called CMP-sialic acid synthetase 2